Ortholog: interferon regulatory factor 8
KEGG ortholog K10155
Symbol: IRF8

## Pathways
- Pertussis (map05133)

## Diseases
- IFN-gamma/IL-12 axis (H00089)

## Functional classification
- KEGG Orthology (KO) > Brite Hierarchies > Protein families: genetic information processing > Transcription factors
- Transcription factors > Eukaryotic type > Helix-turn-helix > Tryptophan clusters interferon-regulating factors

## Genes in model organisms
- Homo sapiens (human): IRF8
- Mus musculus (house mouse): Irf8
- Rattus norvegicus (rat): Irf8
- Danio rerio (zebrafish): irf8

## References
- Driggers PH et al. An interferon gamma-regulated protein that binds the interferon-inducible enhancer element of major histocompatibility complex class I genes. Proc Natl Acad Sci U S A 87:3743-7 (1990) PMID:2111015
